Regulator: SRFBP1 (serum response factor binding protein 1)
Species: Homo sapiens
Database: CollecTRI2
Regulator class: candidate transcription cofactor
Content: signed links from curated resources and from text mining of abstracts (ExTRI2); counts in brackets are statements of an increase or a decrease

Activated targets (5):
- CFL1 (cofilin 1): ExTRI2; PMID 29188873
- DNAH8 (dynein axonemal heavy chain 8): ExTRI2; PMID 19751705
- HSPA4 (heat shock protein family A (Hsp70) member 4): ExTRI2; PMID 19751705
- MYL2 (myosin light chain 2): ExTRI2; PMID 15492011
- TMSB4X (thymosin beta 4 X-linked): ExTRI2; PMID 29188873

Repressed targets (1):
- SIRT2 (sirtuin 2): ExTRI2; PMID 29267359

Targets with no sign in the literature, given a positive sign by the database's default rules (1):
- EFNA5 (ephrin A5): ExTRI2; PMID 36833422
